MNXR162512: Phospholipase D

Reaction: Phosphatidylinositol (homo sapiens) (MNXM1104079) + H2O (WATER) = myo-inositol (MNXM1105941) + Phosphatidic acid (homo sapiens) (MNXM1107824) + H(+) (MNXM1)
Mass and charge balanced.
Compounds:
- Phosphatidylinositol (homo sapiens) (MNXM1104079; biggM:pail_hs), C11H16O13P*2, charge -1, SMILES [*]C(=O)OC[C@H](COP(=O)([O-])O[C@@H]1[C@H](O)[C@H](O)[C@@H](O)[C@H](O)[C@H]1O)OC([*])=O
- H2O (WATER; mnx:WATER), H2O, charge 0, SMILES [H]O[H]
- myo-inositol (MNXM1105941; chebi:17268), C6H12O6, charge 0, SMILES O[C@H]1[C@H](O)[C@@H](O)[C@H](O)[C@@H](O)[C@H]1O
- Phosphatidic acid (homo sapiens) (MNXM1107824; biggM:pa_hs), C5H5O8P*2, charge -2, SMILES [*]C(=O)OCC(COP(=O)([O-])[O-])OC([*])=O
- H(+) (MNXM1; mnx:PROTON), H, charge 1, SMILES [H+]

The same reaction in each source database:
- BiGG RE3273C_1 (Phospholipase D): H+ + Myo-Inositol + Phosphatidic acid (homo sapiens) = H2O H2O + Phosphatidylinositol (homo sapiens)
- BiGG RE3273R_1 (Phospholipase D): H+ + Phosphatidic acid (homo sapiens) + Myo-Inositol = H2O H2O + Phosphatidylinositol (homo sapiens)
